MNXR132521: retinol O-fatty-acyltransferase

Reaction: hexadecanoyl-CoA + retinol = 11-cis-retinyl hexadecanoate + CoA
Mass and charge balanced.
Compounds:
- hexadecanoyl-CoA (MNXM1106160; chebi:57379), C37H62N7O17P3S, charge -4, SMILES CCCCCCCCCCCCCCCC(=O)SCCNC(=O)CCNC(=O)[C@H](O)C(C)(C)COP(=O)([O-])OP(=O)([O-])OC[C@H]1O[C@@H](N2C=NC3=C2N=CN=C3N)[C@H](O)[C@@H]1OP(=O)([O-])[O-]
- retinol (MNXM729111; chebi:50211), C20H30O, charge 0, SMILES CC(C=CC1=C(C)CCCC1(C)C)=CC=CC(C)=CCO
- 11-cis-retinyl hexadecanoate (MNXM1371269; chebi:16254), C36H60O2, charge 0, SMILES CCCCCCCCCCCCCCCC(=O)OC/C=C(C)/C=C\C=C(C)\C=C\C1=C(C)CCCC1(C)C
- CoA (MNXM727276; chebi:57287), C21H32N7O16P3S, charge -4, SMILES CC(C)(COP(=O)([O-])OP(=O)([O-])OC[C@H]1O[C@@H](N2C=NC3=C2N=CN=C3N)[C@H](O)[C@@H]1OP(=O)([O-])[O-])[C@@H](O)C(=O)NCCC(=O)NCCS
EC numbers: 2.3.1.76 (retinol O-fatty-acyltransferase)

The same reaction in each source database:
- SABIO-RK 13989: Palmitoyl-CoA + Retinol = Coenzyme A + 11-cis-Retinyl palmitate
